Caption: Hepcidin regulation in cancer tissue. Hepcidin in cancer tissue is produced by local tumor cells and liver. Hepcidin overexpression in tumor tissue is related to different bone morphogenetic protein (BMP) molecules (such as BMP7) as well as to inflammatory stimuli, such as interleukin-6 (IL-6). Studies suggest the existence of new regulators of hepcidin in cancer tissue such as sclerostin domain-containing protein 1 (SOSTDC1) (which is downregulated in cancer through epigenetic silencing) and the Wnt pathway (which is upregulated in cancer). Increased hepcidin in the tumor milieu induces iron sequestration in tumor cells through its actions on ferroportin (FPN). Hepcidin increase is accompanied by tumor transferrin receptor 1 (TFR1) upregulation, which increases iron supply into tumor cells. Increased iron depots in tumor cells help them survive and proliferate.
Paper: Differential regulation of hepcidin in cancer and non-cancer tissues and its clinical implications. Driton Vela, et al. Exp Mol Med. 2018 Feb;50(2):e436. PMC5903825, F2
Pathway figure: Hepcidin regulation in cancer tissue
